Stromal signalling pathways affecting epithelial cell stem cell function in the cancer microenvironment
Microenvironmental control of stem cell fate in intestinal homeostasis and disease. Sujata Biswas, et al. J Pathol. 2015 Oct;237(2):135-145. PMC4744721, F5

Stromal signalling pathways affecting epithelial cell stem cell function in the cancer microenvironment. Different cancer stromal elements express numerous factors that act upon the epithelium to modulate epithelial cancer stem cell function. The cancer‐associated fibroblasts express BMP antagonists and factors such as hepatocyte growth factor (HGF) and osteopontin (OPN). Tumour‐infiltrating immune cells secrete cytokines such as IL‐22 and IL‐17, and endothelial cells interact with the epithelium via expression of Jagged1, regulating the Notch pathway.

Candidate Homo sapiens genes, from OCR of the figure and alias matching: GDF6, BMP10, TGFB3, IL22, SPP1, GDF5, IL17A, BMP3, BMP4, BMP5, BMP6, BMP7, GDF7, GDF1, GDF2, TGFB1, TGFB2, BMP1, BMP2, HGF, BMP8A, GDF3, CXCL12, BMP15, BMP8B
